Coenzyme A biosynthesis in Methanosphaera stadtmanae (strain ATCC 43021 / DSM 3091 / JCM 11832 / MCB-3)

Class: Cofactor biosynthesis

Member: GTP-dependent dephospho-CoA kinase, gene Msp_0622, UniProt Q2NGN3, EC 2.7.1.237
  3'-dephospho-CoA + GTP = GDP + CoA + H(+) [RHEA:61156]
  Evidence for the pathway: by sequence model
Member: Probable L-tyrosine/L-aspartate decarboxylase, gene mfnA (Msp_0329), UniProt Q2NHY7, EC 4.1.1.11, 4.1.1.25
  L-tyrosine + H(+) = tyramine + CO2 [RHEA:14345]
  L-aspartate + H(+) = beta-alanine + CO2 [RHEA:19497]
  Cofactors: pyridoxal 5'-phosphate
  Function: Catalyzes the decarboxylation of L-tyrosine to produce tyramine for methanofuran biosynthesis. Can also catalyze the decarboxylation of L-aspartate to produce beta-alanine for coenzyme A (CoA) biosynthesis.
  Evidence for the pathway: by sequence model
